RFX6: innate immunity interactions
Curated in InnateDB. Organism: Homo sapiens.

- AES interacts with RFX6 (physical association). two hybrid, PMID 25416956